One subsystem of Ankrah2021 - Genome scale metabolic model of Drosophila gut microbe Acetobacter pomorum (BioModels MODEL2002040003), a genome-scale metabolic model of Acetobacter pomorum: 2 reactions and 1 gene.

- Hydrogen peroxide + Methanol <-> Formaldehyde + 2 H2O in the cytoplasm. Peroxidase (multiple substrates) (EC 1.11.1.6), encoded by ApDm4_2370.
- 2 Hydrogen peroxide -> 2 H2O + O2 in the cytoplasm. Catalase (EC 1.11.1.6), encoded by ApDm4_2370. Closed in the default model.

Subsystem: ROS detoxification